Organism: Homo sapiens

Regulation collected from pathway and interaction resources:
- BIRC6+RPS27A complex activates [this gene product] [SIGNOR; PMID 34199813]
- BIRC6+UBA52 complex activates [this gene product] [SIGNOR; PMID 34199813]
- BIRC6+UBB complex activates [this gene product] [SIGNOR; PMID 34199813]
- BIRC6+UBC complex activates [this gene product] [SIGNOR; PMID 34199813]
- RPS27A+UBE2A complex activates [this gene product] [SIGNOR; PMID 34199813]
- RPS27A+UBE2B complex activates [this gene product] [SIGNOR; PMID 34199813]
- RPS27A+UBE2C complex activates [this gene product] [SIGNOR; PMID 34199813]
- RPS27A+UBE2D1 complex activates [this gene product] [SIGNOR; PMID 34199813]
- RPS27A+UBE2D2 complex activates [this gene product] [SIGNOR; PMID 34199813]
- RPS27A+UBE2D3 complex activates [this gene product] [SIGNOR; PMID 34199813]
- RPS27A+UBE2D4 complex activates [this gene product] [SIGNOR; PMID 34199813]
- RPS27A+UBE2E1 complex activates [this gene product] [SIGNOR; PMID 34199813]
- RPS27A+UBE2E2 complex activates [this gene product] [SIGNOR; PMID 34199813]
- RPS27A+UBE2E3 complex activates [this gene product] [SIGNOR; PMID 34199813]
- RPS27A+UBE2G1 complex activates [this gene product] [SIGNOR; PMID 34199813]
- RPS27A+UBE2G2 complex activates [this gene product] [SIGNOR; PMID 34199813]
- RPS27A+UBE2H complex activates [this gene product] [SIGNOR; PMID 34199813]
- RPS27A+UBE2I complex activates [this gene product] [SIGNOR; PMID 34199813]
- RPS27A+UBE2J1 complex activates [this gene product] [SIGNOR; PMID 34199813]
- RPS27A+UBE2J2 complex activates [this gene product] [SIGNOR; PMID 34199813]
- RPS27A+UBE2K complex activates [this gene product] [SIGNOR; PMID 34199813]
- RPS27A+UBE2L3 complex activates [this gene product] [SIGNOR; PMID 34199813]
- RPS27A+UBE2L5 complex activates [this gene product] [SIGNOR; PMID 34199813]
- RPS27A+UBE2L6 complex activates [this gene product] [SIGNOR; PMID 34199813]
- RPS27A+UBE2M complex activates [this gene product] [SIGNOR; PMID 34199813]
- RPS27A+UBE2N complex activates [this gene product] [SIGNOR; PMID 34199813]
- RPS27A+UBE2NL complex activates [this gene product] [SIGNOR; PMID 34199813]
- RPS27A+UBE2Q1 complex activates [this gene product] [SIGNOR; PMID 34199813]
- RPS27A+UBE2Q2 complex activates [this gene product] [SIGNOR; PMID 34199813]
- RPS27A+UBE2R2 complex activates [this gene product] [SIGNOR; PMID 34199813]
- RPS27A+UBE2S complex activates [this gene product] [SIGNOR; PMID 34199813]
- RPS27A+UBE2T complex activates [this gene product] [SIGNOR; PMID 34199813]
- RPS27A+UBE2U complex activates [this gene product] [SIGNOR; PMID 34199813]
- RPS27A+UBE2V1 complex activates [this gene product] [SIGNOR; PMID 34199813]
- RPS27A+UBE2V2 complex activates [this gene product] [SIGNOR; PMID 34199813]
- RPS27A+UBE2W complex activates [this gene product] [SIGNOR; PMID 34199813]
- RPS27A+UBE2Z complex activates [this gene product] [SIGNOR; PMID 34199813]
- UBA52+UBE2A complex activates [this gene product] [SIGNOR; PMID 34199813]
- UBA52+UBE2B complex activates [this gene product] [SIGNOR; PMID 34199813]
- UBA52+UBE2C complex activates [this gene product] [SIGNOR; PMID 34199813]
- UBA52+UBE2D1 complex activates [this gene product] [SIGNOR; PMID 34199813]
- UBA52+UBE2D2 complex activates [this gene product] [SIGNOR; PMID 34199813]
- UBA52+UBE2D3 complex activates [this gene product] [SIGNOR; PMID 34199813]
- UBA52+UBE2D4 complex activates [this gene product] [SIGNOR; PMID 34199813]
- UBA52+UBE2E1 complex activates [this gene product] [SIGNOR; PMID 34199813]
- UBA52+UBE2E2 complex activates [this gene product] [SIGNOR; PMID 34199813]
- UBA52+UBE2E3 complex activates [this gene product] [SIGNOR; PMID 34199813]
- UBA52+UBE2G1 complex activates [this gene product] [SIGNOR; PMID 34199813]
- UBA52+UBE2G2 complex activates [this gene product] [SIGNOR; PMID 34199813]
- UBA52+UBE2H complex activates [this gene product] [SIGNOR; PMID 34199813]
- UBA52+UBE2I complex activates [this gene product] [SIGNOR; PMID 34199813]
- UBA52+UBE2J1 complex activates [this gene product] [SIGNOR; PMID 34199813]
- UBA52+UBE2J2 complex activates [this gene product] [SIGNOR; PMID 34199813]
- UBA52+UBE2K complex activates [this gene product] [SIGNOR; PMID 34199813]
- UBA52+UBE2L3 complex activates [this gene product] [SIGNOR; PMID 34199813]
- UBA52+UBE2L5 complex activates [this gene product] [SIGNOR; PMID 34199813]
- UBA52+UBE2L6 complex activates [this gene product] [SIGNOR; PMID 34199813]
- UBA52+UBE2M complex activates [this gene product] [SIGNOR; PMID 34199813]
- UBA52+UBE2N complex activates [this gene product] [SIGNOR; PMID 34199813]
- UBA52+UBE2NL complex activates [this gene product] [SIGNOR; PMID 34199813]
- UBA52+UBE2Q1 complex activates [this gene product] [SIGNOR; PMID 34199813]
- UBA52+UBE2Q2 complex activates [this gene product] [SIGNOR; PMID 34199813]
- UBA52+UBE2R2 complex activates [this gene product] [SIGNOR; PMID 34199813]
- UBA52+UBE2S complex activates [this gene product] [SIGNOR; PMID 34199813]
- UBA52+UBE2T complex activates [this gene product] [SIGNOR; PMID 34199813]
- UBA52+UBE2U complex activates [this gene product] [SIGNOR; PMID 34199813]
- UBA52+UBE2V1 complex activates [this gene product] [SIGNOR; PMID 34199813]
- UBA52+UBE2V2 complex activates [this gene product] [SIGNOR; PMID 34199813]
- UBA52+UBE2W complex activates [this gene product] [SIGNOR; PMID 34199813]
- UBA52+UBE2Z complex activates [this gene product] [SIGNOR; PMID 34199813]
- UBB+UBE2A complex activates [this gene product] [SIGNOR; PMID 34199813]
- UBB+UBE2B complex activates [this gene product] [SIGNOR; PMID 34199813]
- UBB+UBE2C complex activates [this gene product] [SIGNOR; PMID 34199813]
- UBB+UBE2D1 complex activates [this gene product] [SIGNOR; PMID 34199813]
- UBB+UBE2D2 complex activates [this gene product] [SIGNOR; PMID 34199813]
- UBB+UBE2D3 complex activates [this gene product] [SIGNOR; PMID 34199813]
- UBB+UBE2D4 complex activates [this gene product] [SIGNOR; PMID 34199813]
- UBB+UBE2E1 complex activates [this gene product] [SIGNOR; PMID 34199813]
- UBB+UBE2E2 complex activates [this gene product] [SIGNOR; PMID 34199813]
- UBB+UBE2E3 complex activates [this gene product] [SIGNOR; PMID 34199813]
- UBB+UBE2G1 complex activates [this gene product] [SIGNOR; PMID 34199813]
- UBB+UBE2G2 complex activates [this gene product] [SIGNOR; PMID 34199813]
- UBB+UBE2H complex activates [this gene product] [SIGNOR; PMID 34199813]
- UBB+UBE2I complex activates [this gene product] [SIGNOR; PMID 34199813]
- UBB+UBE2J1 complex activates [this gene product] [SIGNOR; PMID 34199813]
- UBB+UBE2J2 complex activates [this gene product] [SIGNOR; PMID 34199813]
- UBB+UBE2K complex activates [this gene product] [SIGNOR; PMID 34199813]
- UBB+UBE2L3 complex activates [this gene product] [SIGNOR; PMID 34199813]
- UBB+UBE2L5 complex activates [this gene product] [SIGNOR; PMID 34199813]
- UBB+UBE2L6 complex activates [this gene product] [SIGNOR; PMID 34199813]
- UBB+UBE2M complex activates [this gene product] [SIGNOR; PMID 34199813]
- UBB+UBE2N complex activates [this gene product] [SIGNOR; PMID 34199813]
- UBB+UBE2NL complex activates [this gene product] [SIGNOR; PMID 34199813]
- UBB+UBE2Q1 complex activates [this gene product] [SIGNOR; PMID 34199813]
- UBB+UBE2Q2 complex activates [this gene product] [SIGNOR; PMID 34199813]
- UBB+UBE2R2 complex activates [this gene product] [SIGNOR; PMID 34199813]
- UBB+UBE2S complex activates [this gene product] [SIGNOR; PMID 34199813]
- UBB+UBE2T complex activates [this gene product] [SIGNOR; PMID 34199813]
- UBB+UBE2U complex activates [this gene product] [SIGNOR; PMID 34199813]
- UBB+UBE2V1 complex activates [this gene product] [SIGNOR; PMID 34199813]
- UBB+UBE2V2 complex activates [this gene product] [SIGNOR; PMID 34199813]
- UBB+UBE2W complex activates [this gene product] [SIGNOR; PMID 34199813]
- UBB+UBE2Z complex activates [this gene product] [SIGNOR; PMID 34199813]
- UBC+UBE2A complex activates [this gene product] [SIGNOR; PMID 34199813]
- UBC+UBE2B complex activates [this gene product] [SIGNOR; PMID 34199813]
- UBC+UBE2C complex activates [this gene product] [SIGNOR; PMID 34199813]
- UBC+UBE2D1 complex activates [this gene product] [SIGNOR; PMID 34199813]
- UBC+UBE2D2 complex activates [this gene product] [SIGNOR; PMID 34199813]
- UBC+UBE2D3 complex activates [this gene product] [SIGNOR; PMID 34199813]
- UBC+UBE2D4 complex activates [this gene product] [SIGNOR; PMID 34199813]
- UBC+UBE2E1 complex activates [this gene product] [SIGNOR; PMID 34199813]
- UBC+UBE2E2 complex activates [this gene product] [SIGNOR; PMID 34199813]
- UBC+UBE2E3 complex activates [this gene product] [SIGNOR; PMID 34199813]
- UBC+UBE2G1 complex activates [this gene product] [SIGNOR; PMID 34199813]
- UBC+UBE2G2 complex activates [this gene product] [SIGNOR; PMID 34199813]
- UBC+UBE2H complex activates [this gene product] [SIGNOR; PMID 34199813]
- UBC+UBE2I complex activates [this gene product] [SIGNOR; PMID 34199813]
- UBC+UBE2J1 complex activates [this gene product] [SIGNOR; PMID 34199813]
- UBC+UBE2J2 complex activates [this gene product] [SIGNOR; PMID 34199813]
- UBC+UBE2K complex activates [this gene product] [SIGNOR; PMID 34199813]
- UBC+UBE2L3 complex activates [this gene product] [SIGNOR; PMID 34199813]
- UBC+UBE2L5 complex activates [this gene product] [SIGNOR; PMID 34199813]
- UBC+UBE2L6 complex activates [this gene product] [SIGNOR; PMID 34199813]
- UBC+UBE2M complex activates [this gene product] [SIGNOR; PMID 34199813]
- UBC+UBE2N complex activates [this gene product] [SIGNOR; PMID 34199813]
- UBC+UBE2NL complex activates [this gene product] [SIGNOR; PMID 34199813]
- UBC+UBE2Q1 complex activates [this gene product] [SIGNOR; PMID 34199813]
- UBC+UBE2Q2 complex activates [this gene product] [SIGNOR; PMID 34199813]
- UBC+UBE2R2 complex activates [this gene product] [SIGNOR; PMID 34199813]
- UBC+UBE2S complex activates [this gene product] [SIGNOR; PMID 34199813]
- UBC+UBE2T complex activates [this gene product] [SIGNOR; PMID 34199813]
- UBC+UBE2U complex activates [this gene product] [SIGNOR; PMID 34199813]
- UBC+UBE2V1 complex activates [this gene product] [SIGNOR; PMID 34199813]
- UBC+UBE2V2 complex activates [this gene product] [SIGNOR; PMID 34199813]
- UBC+UBE2W complex activates [this gene product] [SIGNOR; PMID 34199813]
- UBC+UBE2Z complex activates [this gene product] [SIGNOR; PMID 34199813]
- FOXP3 (Forkhead box protein P3) regulates transcription of [this gene product] [HTRIdb; PMID 20554955]

Intercellular roles and location: intracellular

Target: NEURL3
Identifier: Q96EH8
Protein name: E3 ubiquitin-protein ligase NEURL3